Peptidoglycan biosynthesis in Streptomyces sp. (strain K15)

Class: Cell wall biogenesis

Member: D-alanyl-D-alanine carboxypeptidase, UniProt P39042, EC 3.4.16.4
  Preferential cleavage: (Ac)2-L-Lys-D-Ala-|-D-Ala. Also transpeptidation of peptidyl-alanyl moieties that are N-acyl substituents of D-alanine.
  Location: Secreted
  Function: Removes C-terminal D-alanyl residues from sugar-peptide cell wall precursors.
